SGCE
Organism: Homo sapiens
Identifier: O43556
Protein name: Epsilon-sarcoglycan

Regulation collected from pathway and interaction resources:
AR (Androgen receptor) regulates transcription of SGCE [HTRIdb; PMID 20610535]
Binding partners, no direction known: ARIH2 [HPRD, SPIKE; PMID 16169070]

Intercellular roles and location: adhesion, cell surface, intracellular, matrix adhesion, plasma membrane, plasma membrane transmembrane, transmembrane